Regulon: ArgR regulon
Organism: Acidothermus cellulolyticus 11B
Source: RegPrecise 3
Regulator type: Transcription factor
Size: 8 genes in 1 operons
Method: comparative genomics reconstruction; positions are relative to the first gene's start codon
Biological process: Arginine biosynthesis
Effector: Arginine
Regulator family: ArgR
Regulator locus tag: Acel_1258
Regulog: ArgR - Frankineae/Propionibacterineae/Pseudonocardiaceae

Regulated operons:
Operon argC-argJ-argB-argD-argF-argR-argG-argH
  Site: TTGTATAGTTATGCAG at -163 (score 4.8)
  argC (Acel_1263): N-acetyl-gamma-glutamyl-phosphate reductase (EC 1.2.1.38)
  argJ (Acel_1262): Glutamate N-acetyltransferase (EC 2.3.1.35) / N-acetylglutamate synthase (EC 2.3.1.1)
  argB (Acel_1261): Acetylglutamate kinase (EC 2.7.2.8)
  argD (Acel_1260): Acetylornithine aminotransferase (EC 2.6.1.11)
  argF (Acel_1259): Ornithine carbamoyltransferase (EC 2.1.3.3)
  argR (Acel_1258): Arginine metabolism transcriptional regulator ArgR, ArgR family
  argG (Acel_1257): Argininosuccinate synthase (EC 6.3.4.5)
  argH (Acel_1256): Argininosuccinate lyase (EC 4.3.2.1)
